Relations of Homo sapiens ITM2B in Comparative Toxicogenomics Database, through Pathway Commons
This database curates links between chemicals and genes. Its gene-to-gene pairs are inferred by rule, often only because both genes are linked to the same chemical, so the cited papers may not show a direct effect.

ITM2B has its expression controlled by NOG [PMID 27188386].
ITM2B is affected by Arsenic [PMID 35994080]; Arsenic Trioxide [PMID 20458559]; CD437 [PMID 12958071]; N(alpha)-methyl-L-tryptophan [PMID 31054353]; aflatoxin B1 [PMID 27153756]; all-trans-retinoic acid [PMID 16054129, 16140955, 23724009, 33167477]; benzo[a]pyrene [PMID 22228805, 22316170, 27901495]; bisphenol A [PMID 30903817]; carbamazepine [PMID 25979313]; chloropicrin [PMID 26352163, 28476498]; cisplatin [PMID 21151649, 27392435, 27594783]; cobalt dichloride [PMID 19376846]; copper(II) sulfate [PMID 19549813]; cyclosporin A [PMID 25562108]; diuron [PMID 35967413]; dorsomorphin [PMID 27188386]; doxorubicin [PMID 29803840]; hydrogen peroxide [PMID 18951874]; isoflavones [PMID 17374662]; ivermectin [PMID 32959892]; mercury dibromide [PMID 26272509, 27188386]; methylarsonous acid [PMID 24625837]; perfluorooctanoic acid [PMID 26879310]; phenylmercury acetate [PMID 26272509, 27188386]; sarin [PMID 19522546].
ITM2B is affected by sunitinib [PMID 31533062]; tamoxifen [PMID 14699072, 17555576]; temozolomide [PMID 31758290]; tert-butyl hydroperoxide [PMID 15336504]; theophylline [PMID 18951874]; valproic acid [PMID 23179753, 27188386].